Automatic matches of the figure's words to Homo sapiens gene names (unchecked): RAD51, ATM, ZEB1
Automatic matches of the figure's words to Mus musculus gene names (unchecked): Rad51, Atm, Zeb1

Caption: ZEB1/EMT controls TMEJ. When a replication fork is stalled (A), unloading of the replicative helicase and DNA polymerases leads to incision by a DNA nuclease, which creates a single-ended DSB (B). After replication forks completion, a DSB is generated (C). A 5′ to 3′ end resection generates single-stranded DNA, along which RPA and Rad51 loading can occur (D). When homologous recombination is defective, the alternative TMEJ pathway can operate on this resected DSB (E); POLθ is recruited as a dimer which facilitates the proximity of DNA ends and stabilizes synapsed intermediates; the helicase domain of POLθ can displace either RPA or RAD51 and the polymerase domain executes a bidirectional scanning initiated from the 3′ termini to identify internal microhomologies which can be annealed, thus generating 3′ flaps. POLθ then removes the 3′ flaps and starts DNA synthesis with poor processivity and frequent aborted synthesis resulting in a high rate of mutations including deletions and insertions from template switching events. When ZEB1 is expressed and stabilized by ATM, the expression of POLQ (encoding the POLθ protein) is decreased and therefore impedes the action of the alternative mutagenic TMEJ pathway on the resected DSB. The TMEJ inhibition by ZEB1 combined with ATM activity enhances accurate homologous recombination. Moreover, ZEB1 activates the transcription of ATM, both being under direct or indirect control of TGFβ signaling.
Paper: Opposite Roles for ZEB1 and TMEJ in the Regulation of Breast Cancer Genome Stability. Mélanie K. Prodhomme, et al. Front Cell Dev Biol. 2021;9:727429. PMC8388841, F1
Pathway figure: Opposite Roles for ZEB1 and TMEJ in the Regulation of Breast Cancer Genome Stability
